An enzyme

[Reaction]
(2E,6E)-farnesyl diphosphate = (-)-exo-alpha-bergamotene + diphosphate

[Reactions in KEGG]
trans,trans-Farnesyl diphosphate <=> (-)-exo-alpha-Bergamotene + Diphosphate (R10732)

[Substrates]
(2E,6E)-farnesyl diphosphate

[Products]
(-)-exo-alpha-bergamotene; diphosphate

This enzyme is exo-alpha-bergamotene synthase.
EC 4.2.3.81
Class: Lyases > Carbon-oxygen lyases > Acting on phosphates
Systematic name: (2E,6E)-farnesyl diphosphate lyase (cyclizing, (-)-exo-alpha-bergamotene-forming)
Also called: trans-alpha-bergamotene synthase; LaBERS (gene name)

[Comment]
The enzyme synthesizes a mixture of sesquiterpenoids from (2E,6E)-farnesyl diphosphate. As well as (-)-exo-alpha-bergamotene (74%) there were (E)-nerolidol (10%), (Z)-alpha-bisabolene (6%), (E)-beta-farnesene (5%) and beta-sesquiphellandrene (1%).

[Orthologs]
exo-alpha-bergamotene synthase (BERS, K22034)
beta-farnesene/exo-alpha-bergamotene synthase (TPS10, K14174)

[History]
EC 4.2.3.81 created 2011

[References]
Schnee C et al. The products of a single maize sesquiterpene synthase form a volatile defense signal that attracts natural enemies of maize herbivores. Proc Natl Acad Sci U S A 103:1129-34 (2006) PMID:16418295
Landmann C et al. Cloning and functional characterization of three terpene synthases from lavender (Lavandula angustifolia). Arch Biochem Biophys 465:417-29 (2007) PMID:17662687
